# GSM1 regulon

Organism: Saccharomyces cerevisiae S288c
Source: YEASTRACT+
Targets: 197 genes: 39 with DNA binding evidence, 160 with expression evidence, 2 with both
Sign: positive means that the factor raises the gene's expression

ChIP (direct evidence; Ho 2006, PMID 16785442). Strain S288c. Genes bound (3):
COX9, ART5, CYT1

ChIP (direct evidence; Ho 2006, PMID 16785442). Strain S288c. Condition: Exponential phase cells cultivated in YPD. Genes bound (17):
DIA3, ADR1, HAT2, SDS23, PIL1, OYE2, AIM46, ATG45, GSM1, HAP4, GFA1, ERG6, BOP3, HTZ1, OXR1, CDC19, ACH1

ChiP-chip (direct evidence; PMID 38109318). Strain BY4741. Condition: YP Ethanol medium. Genes bound (20):
YDR095C, API2, SOM1, GAT1, PUS2, OLE1, BRP1, MDM31, CYC1, PTK1, HAP4, PCK1, FBP1, CIT1, GUP2, YPL062W, LCL1, GLN1, GDB1, ATP3

EMSA (direct evidence; PMID 38109318). Condition: in vitro. Genes bound (1):
FBP1

ChIP (direct evidence; PMID 39336719). Strain BY4741. Condition: YNB Raffinose medium. Genes bound (1):
FBP1

Beta-gal - wt vs TF mutant (indirect evidence; PMID 39336719). Strain BY4741. Condition: YNB Raffinose medium. Genes positively regulated (11):
PYC1, MSN4, PCK1, IDP2, FBP1, GAT2, ZWF1, MDY2, LPX1, PYK2, YAT1

Microarray analysis - WT vs TF Deletion (indirect evidence; Reimand 2010, PMID 20385592). Strain BY4741; S288C; R1158. Condition: Standard YPD conditions Dataset ewxtracted from The Longhorn Array Database (LAD). Transcription factor gene deletion. Genes negatively regulated (72):
PMP1, RPS14A, RPP1B, RPS13, SSS1, YDR154C, PHM6, ATP5, RPP2B, YDR417C, ERG28, VTC1, RPL2A, RPL30, RPL26B, YCH1, TRX2, PET54, RPL14B, RPS27B, RPL16A, AIM19, EGH1, TIM17, VPS55,
TMH11, RPL43B, ACP1, TOA2, RPL14A, EMC6, TRX1, EMA19, YLR140W, ASP3-1, ASP3-2, ASP3-3, ASP3-4, YLR230W, RPS28B, ORM2, ATG33, COX8, ATP18, SML1, RCH1, TVP18, PKR1, GOT1, YNL208W,
FPR1, RPL16B, COX5A, YNL043C, YNR066C, VPS68, RPL18A, RPL33B, RDL1, TIM18, VMA11, RPL1A, SAR1, DAP1, YPL142C, SPO19, MGR2, GRX5, YOP1, YPR053C, GCV3, ECM8

Microarray analysis - WT vs TF Deletion (indirect evidence; Reimand 2010, PMID 20385592). Strain BY4741; S288C; R1158. Condition: Standard YPD conditions Dataset ewxtracted from The Longhorn Array Database (LAD). Transcription factor gene deletion. Genes positively regulated (77):
COP1, NAT1, KIN1, NUP42, YDR262W, SVF1, GCD11, TMT1, YFL068W, MAD1, BUD9, RTS3, YGR201C, ADE3, ZPR1, APL6, YRF1-3, YHL050C, YCK1, CRP1, YHR219W, PKP1, DSN1, CDC6, TGL1,
YKL030W, DPS1, ADE16, YLR152C, MCM5, VPS33, MAG2, CNA1, YRF1-4, ERO1, WAR1, PLB2, FET3, HSC82, GYL1, RRP5, FAA4, YMR290W-A, YRF1-6, CRS1, KEX2, SKO1, KRE33, DBP6, HRP1,
MCH4, MDM20, HIR2, WHI2, SCD5, MRS6, NDD1, ATF1, YRF1-7, NEW1, PUS1, MEX67, GCR1, SVL3, TRM44, SWI1, RPA135, SEC8, YBL113C, YBL112C, YBL109W, PIN4, NCL1, MTR4, YML100W-A,
YOR343W-B, YGR161W-B

Systematic name: YJL103C
Product: Zn(II)2Cys6 transcription factor GSM1
